Organism: Sulfurovum sp. (strain NBC37-1)

Sub-pathway: chorismate from D-erythrose 4-phosphate and phosphoenolpyruvate
Step 2 of 7: 3-dehydroquinate synthase, gene aroB (SUN_1010), UniProt A6Q908, EC 4.2.3.4
  7-phospho-2-dehydro-3-deoxy-D-arabino-heptonate = 3-dehydroquinate + phosphate [RHEA:21968]
  Cofactors: Co(2+), Zn(2+), NAD(+)
  Location: Cytoplasm
  Function: Catalyzes the conversion of 3-deoxy-D-arabino-heptulosonate 7-phosphate (DAHP) to dehydroquinate (DHQ).
  Evidence for the pathway: by sequence model
Step 3 of 7: 3-dehydroquinate dehydratase, gene aroQ (SUN_1038), UniProt A6Q936, EC 4.2.1.10
  3-dehydroquinate = 3-dehydroshikimate + H2O [RHEA:21096]
  Function: Catalyzes a trans-dehydration via an enolate intermediate.
  Evidence for the pathway: by sequence model
Step 6 of 7: 3-phosphoshikimate 1-carboxyvinyltransferase, gene aroA (SUN_0549), UniProt A6Q7Q0, EC 2.5.1.19
  3-phosphoshikimate + phosphoenolpyruvate => 5-O-(1-carboxyvinyl)-3-phosphoshikimate + phosphate [RHEA:21256]
  Location: Cytoplasm
  Function: Catalyzes the transfer of the enolpyruvyl moiety of phosphoenolpyruvate (PEP) to the 5-hydroxyl of shikimate-3-phosphate (S3P) to produce enolpyruvyl shikimate-3-phosphate and inorganic phosphate.
  Evidence for the pathway: by sequence model
Step 7 of 7: Chorismate synthase, gene aroC (SUN_2260), UniProt A6QCJ1, EC 4.2.3.5
  5-O-(1-carboxyvinyl)-3-phosphoshikimate = chorismate + phosphate [RHEA:21020]
  Cofactors: FMNH2
  Evidence for the pathway: by sequence model

Pathway: chorismate biosynthesis (metabolic intermediate biosynthesis) in Sulfurovum sp. (strain NBC37-1).
